PLA2G2F (Homo sapiens): relations recorded in Recon X
Pathway Commons derived these pairs by rule from the database's reactions. Any PMIDs belong to those reactions, and may not test the pair.

PLA2G2F catalyses a step that follows the step catalysed by ABCB4 [PMID 7912658, 8300559, 9188469, 9272153, 9886417, 10455175 and 4 more].
PLA2G2F catalyses a step that precedes the step catalysed by SLC27A4 [PMID 9, 2009, 8300559, 9188469, 9272153, 9886417 and 7 more].
PLA2G2F controls consumption of 1,2-diacyl-sn-glycero-3-phosphocholine(1+) [PMID 8300559, 9188469, 9272153, 9886417, 10455175, 10681567 and 2 more].
PLA2G2F controls production of lysophosphatidylcholine [PMID 8300559, 9188469, 9272153, 9886417, 10455175, 10681567 and 2 more].